CYSLTR2 (cysteinyl leukotriene receptor 2)
Signalling relations curated in SPIKE. Organism: Homo sapiens.

Member of: Rhodopsin-delta (family)